One subsystem of Recon3D, a genome-scale metabolic model of Homo sapiens: 164 reactions and 112 genes.

1. Adentylate kinase (GTP), EC 2.7.4.10, 2.7.4.4
   AMP + GTP ⇌ ADP + GDP  (cytosol)
   Genes: AK5 or AK5

2. Adentylate kinase  GTP, EC 2.7.4.10, 2.7.4.4
   AMP + GTP ⇌ ADP + GDP  (mitochondria)
   Genes: AK3

3. ADPmannose diphosphatase, EC 3.6.1.21
   Adenosine-5'-Diphosphate-D-Mannose + H2O → AMP + 2 H+ + D-Mannose 1-phosphate  (cytosol)
   Genes: NUDT5

4. Adenosine monophosphate deaminase, EC 3.5.4.17, 3.5.4.6
   AMP + H2O + H+ → IMP + Ammonium  (cytosol)
   Genes: AMPD2 or AMPD1 or AMPD2 or AMPD3 or AMPD2

5. IMP dehydrogenase, EC 1.1.1.205
   H2O + IMP + Nicotinamide adenine dinucleotide → H+ + Nicotinamide adenine dinucleotide - reduced + Xanthosine 5'-phosphate  (cytosol)
   Genes: IMPDH1 or IMPDH2 or IMPDH1

6. 5'-nucleotidase (XMP), EC 3.1.3.5
   H2O + Xanthosine 5'-phosphate → Phosphate + Xanthosine  (cytosol)
   Genes: NT5C2 or NT5C or NT5C1B or NT5C1B or NT5C1A or NT5C3A or NT5E

7. Guanosine aminohydrolase EC:3.5.4.15
   Guanosine + H2O + H+ ⇌ Ammonium + Xanthosine  (cytosol)

8. Purine-nucleoside phosphorylase (Xanthosine), EC 2.4.2.1, 2.4.2.-
   Phosphate + Xanthosine ⇌ Alpha-D-Ribose 1-phosphate + Xanthine  (cytosol)
   Genes: PNP

9. Purine-nucleoside phosphorylase (Adenosine), EC 2.4.2.1
   Adenosine + Phosphate ⇌ Adenine + Alpha-D-Ribose 1-phosphate  (cytosol)
   Genes: PNP

10. Hypoxanthine dehydrogenase, EC 1.17.1.4
   H2O + Hypoxanthine + Nicotinamide adenine dinucleotide ⇌ H+ + Nicotinamide adenine dinucleotide - reduced + Xanthine  (cytosol)
   Genes: XDH

11. GMP synthase, EC 6.3.5.2
   ATP + L-Glutamine + H2O + Xanthosine 5'-phosphate → AMP + L-Glutamate + GMP + 2 H+ + Diphosphate  (cytosol)
   Genes: GMPS

12. Guanylate kinase (GMP:ATP), EC 2.7.4.8
   ATP + GMP ⇌ ADP + GDP  (cytosol)
   Genes: GUK1

13. 5'-nucleotidase (GMP), EC 3.1.3.5
   GMP + H2O → Guanosine + Phosphate  (cytosol)
   Genes: NT5C2 or NT5C1A or NT5C3A or NT5E or NT5C1B

14. Adenylosuccinate synthase, EC 6.3.4.4
   L-Aspartate + GTP + IMP → N6-(1,2-Dicarboxyethyl)-AMP + GDP + 2 H+ + Phosphate  (cytosol)
   Genes: ADSS2 or ADSS1 or ADSS1

15. Adenylsuccinate lyase, EC 4.3.2.2
   N6-(1,2-Dicarboxyethyl)-AMP → AMP + Fumarate  (cytosol)
   Genes: ADSL or ADSL

16. Cytidine deaminase, nuclear, EC 3.5.4.5
   Cytidine + H2O + H+ → Ammonium + Uridine  (nucleus)
   Genes: AICDA

17. Cytidylate kinase (CMP),mitochondrial, EC 2.7.4.25, 2.7.4.14
   ATP + CMP ⇌ ADP + CDP  (mitochondria)
   Genes: CMPK2

18. ATP:CDP phosphotransferase, mitochondria, EC 2.7.4.6
   ATP + CDP ⇌ ADP + CTP  (mitochondria)
   Genes: NME4 or NME6

19. Cytidylate kinase (CMP)(GTP)
   CMP + GTP ⇌ CDP + GDP  (cytosol)
   Genes: AK5 or AK5

20. Adenylate kinase
   CMP + CTP ⇌ 2 CDP  (cytosol)
   Genes: CMPK1

21. Cytidylate kinase (CMP,UTP)
   CMP + UTP ⇌ CDP + UDP  (cytosol)
   Genes: CMPK1

22. Cytidylate kinase (CMP,dATP)
   CMP + DATP ⇌ CDP + DADP  (cytosol)
   Genes: CMPK1

23. Ribonucleoside-diphosphate reductase (CDP), EC 1.17.4.1
   CDP + Reduced thioredoxin → DCDP + H2O + Oxidized thioredoxin  (cytosol)
   Genes: (RRM1 and RRM2) or RRM2B

24. Cytidylate kinase (dCMP,dCTP)
   DCMP + DCTP ⇌ 2 DCDP  (cytosol)
   Genes: CMPK1

25. Cytidylate kinase (dCMP,UTP)
   DCMP + UTP ⇌ DCDP + UDP  (cytosol)
   Genes: CMPK1

26. Cytidylate kinase (dCMP)(GTP)
   DCMP + GTP ⇌ DCDP + GDP  (cytosol)
   Genes: AK5 or AK5

27. Cytidylate kinase (dCMP,dGTP)
   DCMP + DGTP ⇌ DCDP + DGDP  (cytosol)
   Genes: CMPK1

28. Cytidylate kinase (dCMP,dATP)
   DATP + DCMP ⇌ DADP + DCDP  (cytosol)
   Genes: CMPK1

29. Adenylate kinase (d form)
   DAMP + DATP ⇌ 2 DADP  (cytosol)
   Genes: AK5 or AK5

30. UMP kinase (dATP)
   DATP + UMP ⇌ DADP + UDP  (cytosol)
   Genes: CMPK1

31. Deoxyadenylate kinase, EC 2.7.4.11, 2.7.4.13, 2.7.4.3
   ATP + DAMP ⇌ ADP + DADP  (cytosol)
   Genes: AK2 or AK1 or AK7 or AK5 or AK4 or 100507855_AT1

32. Nucleoside-diphosphate kinase (ATP:dADP), EC 2.7.4.6
   ATP + DADP ⇌ ADP + DATP  (cytosol)
   Genes: NME3 or (NME2 and NME1) or NME6 or NME7 or NME7 or (NME2 and NME1)

33. Ribonucleoside triphosphate reductase  ATP, EC 1.17.4.2
   DATP + H2O + Oxidized thioredoxin → ATP + Reduced thioredoxin  (cytosol)
   Genes: RRM2B and RRM1 and RRM2

34. Ribonucleoside triphosphate reductase  GTP, EC 1.17.4.2
   GTP + Reduced thioredoxin ⇌ DGTP + H2O + Oxidized thioredoxin  (cytosol)
   Genes: RRM2B and RRM1 and RRM2

35. UMP kinase (dGTP)
   DGTP + UMP ⇌ DGDP + UDP  (cytosol)
   Genes: CMPK1

36. Cytidylate kinase (CMP,dGTP)
   CMP + DGTP ⇌ CDP + DGDP  (cytosol)
   Genes: CMPK1

37. Cytidylate kinase (CMP), EC 2.7.4.25, 2.7.4.14
   ATP + CMP ⇌ ADP + CDP  (cytosol)
   Genes: CMPK1

38. Adenylate kinase
   CTP + DCMP ⇌ CDP + DCDP  (cytosol)
   Genes: CMPK1

39. Cytidylate kinase (CMP,dCTP)
   CMP + DCTP ⇌ CDP + DCDP  (cytosol)
   Genes: CMPK1

40. Nucleoside-diphosphate kinase (ATP:CDP), EC 2.7.4.6
   ATP + CDP ⇌ ADP + CTP  (cytosol)
   Genes: NME3 or (NME2 and NME1) or NME6 or NME7 or NME7 or (NME2 and NME1)

41. UMP kinase (CTP)
   CTP + UMP ⇌ CDP + UDP  (cytosol)
   Genes: CMPK1

42. Ribonucleoside triphosphate reductase  CTP, EC 1.17.4.2
   CTP + Reduced thioredoxin ⇌ DCTP + H2O + Oxidized thioredoxin  (cytosol)
   Genes: RRM2B and RRM1 and RRM2

43. Nucleoside-diphosphate kinase (ATP:dCDP), EC 2.7.4.6
   ATP + DCDP ⇌ ADP + DCTP  (cytosol)
   Genes: NME3 or (NME2 and NME1) or NME6 or NME7 or NME7 or (NME2 and NME1)

44. UMP kinase (dCTP)
   DCTP + UMP ⇌ DCDP + UDP  (cytosol)
   Genes: CMPK1

45. Cytidylate kinase (dCMP), EC 2.7.4.13, 2.7.4.14, 2.7.4.25
   ATP + DCMP ⇌ ADP + DCDP  (cytosol)
   Genes: CMPK1

46. Nucleoside-diphosphatase (dCDP), EC 3.6.1.6, 3.6.1.12
   DCDP + H2O → DCMP + H+ + Phosphate  (cytosol)
   Genes: DCTPP1

47. Thioredoxin reductase (NADPH), EC 1.8.1.9, 1.6.4.5
   H+ + Nicotinamide adenine dinucleotide phosphate - reduced + Oxidized thioredoxin → Nicotinamide adenine dinucleotide phosphate + Reduced thioredoxin  (cytosol)
   Genes: TXNRD1 or TXNRD1 or TXNRD1 or TXNRD1

48. Ribonucleoside-diphosphate reductase (GDP), EC 1.17.4.1
   GDP + Reduced thioredoxin → DGDP + H2O + Oxidized thioredoxin  (cytosol)
   Genes: (RRM1 and RRM2) or RRM2B

49. Deoxyguanylate kinase (dGMP:ATP), EC 2.7.4.13, 2.7.4.12, 2.7.4.8
   ATP + DGMP ⇌ ADP + DGDP  (cytosol)
   Genes: GUK1

50. Nucleoside-diphosphate kinase (ATP:dGDP), EC 2.7.4.6
   ATP + DGDP ⇌ ADP + DGTP  (cytosol)
   Genes: NME3 or (NME2 and NME1) or NME6 or NME7 or NME7 or (NME2 and NME1)

51. Ribonucleoside triphosphate reductase  UTP, EC 1.17.4.2
   Reduced thioredoxin + UTP ⇌ DUTP + H2O + Oxidized thioredoxin  (cytosol)
   Genes: RRM2B and RRM1 and RRM2

52. Nucleoside-diphosphate kinase (ATP:dUDP), EC 2.7.4.6
   ATP + DUDP ⇌ ADP + DUTP  (cytosol)
   Genes: NME3 or (NME2 and NME1) or NME6 or NME7 or NME7 or (NME2 and NME1)

53. DUTP:cytidine 5'-phosphotransferase, EC 2.7.1.48
   Cytidine + DUTP ⇌ CMP + DUDP + H+  (cytosol)
   Genes: UCK1 or UCK2

54. Nucleoside-diphosphatase (dUDP), EC 3.6.1.23
   DUDP + H2O → DUMP + H+ + Phosphate  (cytosol)
   Genes: DTYMK

55. Uridylate kinase (dUMP), EC 2.7.4.13, 2.7.4.4, 2.7.4.9
   ATP + DUMP ⇌ ADP + DUDP  (cytosol)

56. DUTP:uridine 5'-phosphotransferase, EC 2.7.1.48
   DUTP + Uridine ⇌ DUDP + H+ + UMP  (cytosol)
   Genes: UCK1 or UCK2 or UCKL1

57. UMP kinase (UTP)
   UMP + UTP ⇌ 2 UDP  (cytosol)
   Genes: CMPK1

58. UMP kinase (GTP)
   GTP + UMP ⇌ GDP + UDP  (cytosol)
   Genes: CMPK1

59. UMP kinase, EC 2.7.4.4, 2.7.4.22, 2.7.4.14
   ATP + UMP ⇌ ADP + UDP  (cytosol)
   Genes: CMPK1

60. Thymidylate synthase, EC 2.1.1.45
   DUMP + 5,10-Methylenetetrahydrofolate → 7,8-Dihydrofolate + DTMP  (cytosol)
   Genes: TYMS

61. DTMP kinase, EC 2.7.4.13, 2.7.4.12, 2.7.4.9
   ATP + DTMP → ADP + DTDP  (cytosol)
   Genes: DTYMK

62. Nucleoside-diphosphate kinase (ATP:dTDP), EC 2.7.4.6
   ATP + DTDP ⇌ ADP + DTTP  (cytosol)
   Genes: NME3 or (NME2 and NME1) or NME6 or NME7 or NME7 or (NME2 and NME1)

63. Ribonucleoside-diphosphate reductase (UDP), EC 1.17.4.1
   Reduced thioredoxin + UDP → DUDP + H2O + Oxidized thioredoxin  (cytosol)
   Genes: (RRM1 and RRM2) or RRM2B

64. Ribonucleoside-diphosphate reductase (ADP), EC 1.17.4.1
   ADP + Reduced thioredoxin → DADP + H2O + Oxidized thioredoxin  (cytosol)
   Genes: (RRM1 and RRM2) or RRM2B

65. Cytidylate kinase (CMP),nuclear
   CMP + GTP ⇌ CDP + GDP  (nucleus)
   Genes: CMPK1

66. Cytidylate kinase (CMP,CTP),nuclear
   CMP + CTP ⇌ 2 CDP  (nucleus)
   Genes: CMPK1

67. Cytidylate kinase (CMP,UTP),nuclear
   CMP + UTP ⇌ CDP + UDP  (nucleus)
   Genes: CMPK1

68. Cytidylate kinase (CMP,dATP),nuclear
   CMP + DATP ⇌ CDP + DADP  (nucleus)
   Genes: CMPK1

69. Cytidylate kinase (CMP,dGTP),nuclear
   CMP + DGTP ⇌ CDP + DGDP  (nucleus)
   Genes: CMPK1

70. Cytidylate kinase (CMP),nuclear, EC 2.7.4.25, 2.7.4.14
   ATP + CMP ⇌ ADP + CDP  (nucleus)
   Genes: CMPK1

71. Cytidylate kinase (dCMP,CTP),nuclear
   CTP + DCMP ⇌ CDP + DCDP  (nucleus)
   Genes: CMPK1

72. Cytidylate kinase (CMP,dCTP),nuclear
   CMP + DCTP ⇌ CDP + DCDP  (nucleus)
   Genes: CMPK1

73. Nucleoside-diphosphate kinase (ATP:CDP),nuclear, EC 2.7.4.6
   ATP + CDP ⇌ ADP + CTP  (nucleus)
   Genes: (NME2 and NME1) or (NME1 and NME2)

74. UMP kinase (CTP),nuclear
   CTP + UMP ⇌ CDP + UDP  (nucleus)
   Genes: CMPK1

75. Cytidylate kinase (dCMP,dCTP),nuclear
   DCMP + DCTP ⇌ 2 DCDP  (nucleus)
   Genes: CMPK1

76. Cytidylate kinase (dCMP,dATP),nuclear
   DATP + DCMP ⇌ DADP + DCDP  (nucleus)
   Genes: CMPK1

77. Nucleoside-diphosphate kinase (ATP:dADP), nuclear, EC 2.7.4.6
   ATP + DADP ⇌ ADP + DATP  (nucleus)
   Genes: (NME2 and NME1) or (NME1 and NME2)

78. UMP kinase (dATP),nuclear
   DATP + UMP ⇌ DADP + UDP  (nucleus)
   Genes: CMPK1

79. Cytidylate kinase (dCMP),nuclear, EC 2.7.4.13, 2.7.4.14, 2.7.4.25
   ATP + DCMP ⇌ ADP + DCDP  (nucleus)
   Genes: CMPK1

80. Nucleoside-diphosphate kinase (ATP:dCDP), nuclear, EC 2.7.4.6
   ATP + DCDP ⇌ ADP + DCTP  (nucleus)
   Genes: (NME2 and NME1) or (NME1 and NME2)

81. UMP kinase (dCTP),nuclear
   DCTP + UMP ⇌ DCDP + UDP  (nucleus)
   Genes: CMPK1

82. Cytidylate kinase (dCMP,dGTP),nuclear
   DCMP + DGTP ⇌ DCDP + DGDP  (nucleus)
   Genes: CMPK1

83. Cytidylate kinase (dCMP,CTP),nuclear
   DCMP + UTP ⇌ DCDP + UDP  (nucleus)
   Genes: CMPK1

84. Cytidylate kinase (dCMP,GTP),nuclear
   DCMP + GTP ⇌ DCDP + GDP  (nucleus)
   Genes: CMPK1

85. UMP kinase (dGTP),nuclear
   DGTP + UMP ⇌ DGDP + UDP  (nucleus)
   Genes: CMPK1

86. Nucleoside-diphosphate kinase (ATP:dGDP), nuclear, EC 2.7.4.6
   ATP + DGDP ⇌ ADP + DGTP  (nucleus)
   Genes: (NME2 and NME1) or (NME1 and NME2)

87. Deoxycytidine kinase, mitochondrial (ATP), EC 2.7.1.74, 2.7.1.145, 2.7.1.213
   ATP + Deoxycytidine ⇌ ADP + DCMP + H+  (mitochondria)

88. Deoxycytidine kinase, nuclear (ATP), EC 2.7.1.74, 2.7.1.145, 2.7.1.213
   ATP + Deoxycytidine ⇌ ADP + DCMP + H+  (nucleus)
   Genes: DCK

89. Deoxycytidine kinase, nuclear (UTP), EC 2.7.1.74
   Deoxycytidine + UTP ⇌ DCMP + H+ + UDP  (nucleus)
   Genes: DCK

90. Deoxycytidine deaminase, nuclear, EC 3.5.4.5
   Deoxycytidine + H2O + H+ → Deoxyuridine + Ammonium  (nucleus)
   Genes: AICDA

91. Deoxyuridine kinase (ATP:Deoxyuridine), EC 2.7.1.145, 2.7.1.21
   ATP + Deoxyuridine → ADP + DUMP + H+  (cytosol)
   Genes: TK1 or TK2

92. Nucleoside-diphosphatase (UDP), Golgi apparatus, EC 3.6.1.6, 3.6.1.5, 3.1.3.2, 3.6.1.9
   H2O + UDP → H+ + Phosphate + UMP  (golgi apparatus)
   Genes: ENTPD4

93. Nucleoside-diphosphatase (UTP), extracellular, EC 3.6.1.39, 3.6.1.5, 3.1.3.2, 3.6.1.15
   H2O + UTP → H+ + Phosphate + UDP  (extracellular space)
   Genes: CANT1 or ENTPD1 or ENTPD8 or ENTPD3

94. ATP:dTDP phosphotransferase, mitochondria, EC 2.7.4.6
   ATP + DTDP → ADP + DTTP  (mitochondria)
   Genes: NME4

95. Nucleoside-diphosphate kinase (ATP:dTDP), nuclear, EC 2.7.4.6
   ATP + DTDP ⇌ ADP + DTTP  (nucleus)
   Genes: (NME2 and NME1) or (NME1 and NME2)

96. ATP:dCDP phosphotransferase, mitochondria, EC 2.7.4.6
   ATP + DCDP → ADP + DCTP  (mitochondria)
   Genes: NME4

97. Nucleoside-diphosphate kinase (ATP:IDP), nuclear, EC 2.7.4.6
   ATP + IDP ⇌ ADP + ITP  (nucleus)
   Genes: (NME2 and NME1) or (NME1 and NME2)

98. 5'-nucleotidase (CMP), extracellular, EC 3.1.3.5, 3.1.3.91
   CMP + H2O → Cytidine + Phosphate  (extracellular space)
   Genes: NT5E or NT5C

99. 5'-nucleotidase (AMP), extracellular, EC 3.1.3.5
   AMP + H2O → Adenosine + Phosphate  (extracellular space)
   Genes: NT5E or NT5C

100. 3',5'-cyclic-nucleotide phosphodiesterase,Golgi, EC 3.1.4.53, 3.1.4.17
   CAMP + H2O → AMP + H+  (golgi apparatus)
   Genes: PDE10A

101. 3',5'-cyclic-nucleotide phosphodiesterase, Golgi, EC 3.1.4.35, 3.1.4.17
   3',5'-Cyclic GMP + H2O → GMP + H+  (golgi apparatus)
   Genes: PDE10A

102. Sulfate adenylyltransferase, EC 2.7.7.4
   ATP + H+ + Sulfate → Adenosine 5'-phosphosulfate + Diphosphate  (cytosol)
   Genes: PAPSS2 or PAPSS1

103. Adenylyl-sulfate kinase, EC 2.7.1.25
   Adenosine 5'-phosphosulfate + ATP → ADP + H+ + 3'-Phosphoadenylyl sulfate  (cytosol)
   Genes: PAPSS2 or PAPSS1

104. 3'-Phospho-5'-adenylyl sulfate 3'-phosphohydrolase, EC 3.1.3.7
   H2O + 3'-Phosphoadenylyl sulfate → Adenosine 5'-phosphosulfate + Phosphate  (cytosol)
   Genes: BPNT1

105. UMP kinase (GTP),nuclear
   GTP + UMP ⇌ GDP + UDP  (nucleus)
   Genes: CMPK1

106. UMP kinase  nuclear, EC 2.7.4.4, 2.7.4.22, 2.7.4.14
   ATP + UMP ⇌ ADP + UDP  (nucleus)
   Genes: CMPK1

107. 3',5'-bisphosphate nucleotidase, EC 3.1.3.7, 3.1.3.97
   H2O + Adenosine 3',5'-bisphosphate → AMP + Phosphate  (cytosol)
   Genes: BPNT1

108. Deoxyuridine phosphorylase, EC 2.4.2.3, 2.4.2.1, 2.4.2.4, 2.4.2.2
   Deoxyuridine + Phosphate ⇌ 2-Deoxy-D-ribose 1-phosphate + Uracil  (cytosol)
   Genes: PNP or UPP2

109. Nucleoside-diphosphate kinase (ATP:UDP), EC 2.7.4.6
   ATP + UDP ⇌ ADP + UTP  (cytosol)
   Genes: NME3 or (NME2 and NME1) or NME6 or NME7 or NME7 or (NME2 and NME1)

110. CTP synthase  NH3, EC 6.3.4.2
   ATP + Ammonium + UTP → ADP + CTP + 2 H+ + Phosphate  (cytosol)
   Genes: CTPS1 or CTPS2

111. Adenylate kinase  mitochondrial, EC 2.7.4.3
   AMP + ATP ⇌ 2 ADP  (mitochondria)
   Genes: AK4 or AK4 or AK2 or AK2 or AK2 or AK4

112. Adenylate cyclase, EC 4.6.1.1
   ATP → CAMP + Diphosphate  (cytosol)
   Genes: ADCY6 or ADCY10 or ADCY3 or ADCY6 or ADCY8 or ADCY2 or ADCY7 or ADCY1 or ADCY4 or ADCY9 or ADCY5

113. 3',5'-cyclic-nucleotide phosphodiesterase, EC 3.1.4.53, 3.1.4.17
   CAMP + H2O → AMP + H+  (cytosol)
   Genes: PDE3A or PDE4B or PDE8A or PDE1B or PDE7A or PDE4C or PDE7A or PDE1C or PDE4D or PDE1A or PDE3B or PDE8A or PDE10A or PDE8A or PDE3B or PDE4A or PDE2A or PDE1A or PDE8A or PDE8A or PDE7B or PDE11A or PDE8B

114. Adenosine kinase, mitochondria, EC 2.7.1.74, 2.7.1.20
   Adenosine + ATP → ADP + AMP + H+  (mitochondria)

115. ATP diphosphohydrolase, EC 3.6.1.5
   ATP + 2 H2O → AMP + 2 H+ + 2 Phosphate  (extracellular space)
   Genes: ENTPD2 or ENTPD2 or ENTPD1 or ENTPD3 or ENTPD6 or ENTPD5

116. ATP diphosphohydrolase, EC 3.6.1.5, 3.1.3.2, 3.6.1.9, 3.6.1.53, 3.6.1.15
   ADP + H2O → AMP + H+ + Phosphate  (extracellular space)
   Genes: ENTPD2 or ENTPD2 or ENTPD1 or ENTPD3 or ENTPD6 or ENTPD5 or ENTPD8

117. ATP:cytidine 5'-phosphotransferase, EC 2.7.1.48, 2.7.1.213
   ATP + Cytidine → ADP + CMP + H+  (cytosol)
   Genes: UCK2 or UCK1

118. Cytidine kinase (ATP), mitochondrial, EC 2.7.1.48, 2.7.1.213
   ATP + Cytidine → ADP + CMP + H+  (mitochondria)

119. Deoxyadenosine deaminase, extracellular, EC 3.5.4.4
   Deoxyadenosine + H2O + H+ → Deoxyinosine + Ammonium  (extracellular space)
   Genes: ADA

120. Deoxyguanosine kinase, EC 2.7.1.74, 2.7.1.145, 2.7.1.113
   ATP + Deoxyguanosine → ADP + DGMP + H+  (mitochondria)
   Genes: DGUOK or DGUOK or DGUOK or DGUOK or DGUOK

121. Deoxyguanylate kinase (dGMP:dATP) (mitochondrial)
   DATP + DGMP ⇌ DADP + DGDP  (mitochondria)

122. Nucleoside-diphosphate kinase, mitochondria, EC 2.7.4.6
   ATP + DADP → ADP + DATP  (mitochondria)
   Genes: NME4 or NME6

123. Nucleoside-diphosphate kinase (ATP:dGDP), mitochondrial, EC 2.7.4.6
   ATP + DGDP → ADP + DGTP  (mitochondria)
   Genes: NME4 or NME6

124. Nucleoside diphosphate kinase  ATPIDP, EC 2.7.4.6
   ATP + IDP ⇌ ADP + ITP  (cytosol)
   Genes: NME3 or (NME2 and NME1) or NME6 or NME7 or NME7 or (NME2 and NME1)

125. Nucleoside triphosphate pyrophosphorylase (itp), EC 3.6.1.8, 3.6.1.-, 3.6.1.9
   H2O + ITP → H+ + IMP + Diphosphate  (cytosol)
   Genes: ITPA or ITPA

126. Thymidine kinase (ATP:thymidine), EC 2.7.1.145, 2.7.1.21
   ATP + Thymidine → ADP + DTMP + H+  (cytosol)
   Genes: TK2 or TK1

127. Nucleoside-diphosphate kinase (ATP:GDP), EC 2.7.4.6
   ATP + GDP ⇌ ADP + GTP  (cytosol)
   Genes: NME3 or (NME2 and NME1) or NME6 or NME7 or NME7 or (NME2 and NME1)

128. 5'-nucleotidase (AMP), EC 3.1.3.5
   AMP + H2O → Adenosine + Phosphate  (cytosol)
   Genes: NT5C2 or NT5C1B or NT5C1B or NT5C or NT5C1A or NT5C3A

129. Adenosine kinase, EC 2.7.1.74, 2.7.1.20
   Adenosine + ATP → ADP + AMP + H+  (cytosol)
   Genes: ADK or ADK

130. ADPribose diphosphatase, EC 3.6.1.13
   ADPribose + H2O → AMP + 2 H+ + Alpha-D-Ribose 5-phosphate  (cytosol)
   Genes: NUDT5

131. Guanylate cyclase, EC 4.6.1.2, 4.6.1.1
   GTP → 3',5'-Cyclic GMP + Diphosphate  (cytosol)
   Genes: (GUCY1A2 and GUCY1B1) or NPR2 or (GUCY1A1 and GUCY1B2) or GUCY2F or NPR2 or GUCY2C or NPR1 or (GUCY1A2 and GUCY1B2) or GUCY2D or (GUCY1A1 and GUCY1B1)

132. 3',5'-cyclic-nucleotide phosphodiesterase, EC 3.1.4.35, 3.1.4.17
   3',5'-Cyclic GMP + H2O → GMP + H+  (cytosol)
   Genes: PDE3A or PDE6C or PDE9A or PDE11A or PDE9A or PDE1A or PDE9A or PDE9A or PDE5A or PDE10A or PDE9A or (PDE6A and PDE6B and PDE6H) or PDE3B or PDE9A or PDE9A or PDE1C or PDE1A or PDE2A or PDE9A or PDE1B or PDE9A or PDE9A or PDE9A or PDE5A or PDE9A or PDE9A or PDE9A or PDE9A or PDE3B or PDE5A or PDE9A or (PDE6A and PDE6C and PDE6B and PDE6D and PDE6G) or PDE9A

133. Nucleoside-diphosphatase (IDP), extracellular, EC 3.6.1.6, 3.6.1.5, 3.6.1.64
   H2O + IDP → H+ + IMP + Phosphate  (extracellular space)
   Genes: CANT1 or ENTPD1 or ENTPD8 or ENTPD3

134. Nucleoside-diphosphatase (GDP), extracellular, EC 3.6.1.6, 3.6.1.5, 3.6.1.42
   GDP + H2O → GMP + H+ + Phosphate  (extracellular space)
   Genes: CANT1 or ENTPD1 or ENTPD8 or ENTPD3

135. 5'-nucleotidase (GMP), extracellular, EC 3.1.3.5
   GMP + H2O → Guanosine + Phosphate  (extracellular space)
   Genes: NT5E or NT5C

136. Nucleoside-diphosphatase (UDP), endoplasmic reticulum, EC 3.6.1.6, 3.6.1.5, 3.1.3.2, 3.6.1.9
   H2O + UDP → H+ + Phosphate + UMP  (endoplasmic reticulum)
   Genes: CANT1 or ENTPD5 or ENTPD4

137. Nucleoside-diphosphatase (UDP), extracellular, EC 3.6.1.6, 3.6.1.5, 3.1.3.2, 3.6.1.9
   H2O + UDP → H+ + Phosphate + UMP  (extracellular space)
   Genes: CANT1 or ENTPD1 or ENTPD8 or ENTPD3

138. 5'-nucleotidase (UMP), extracellular, EC 3.1.3.5
   H2O + UMP → Phosphate + Uridine  (extracellular space)
   Genes: NT5E

139. Nucleoside-diphosphate kinase (ATP dIDP), EC 2.7.4.6
   ATP + DIDP; 2'-deoxyinosine-5'-diphosphate(3-) ⇌ ADP + DITP(4-)  (cytosol)
   Genes: NME3 or (NME2 and NME1) or NME6 or NME7 or NME7 or (NME2 and NME1)

140. Nucleoside triphosphate pyrophosphorylase (ditp), EC 3.6.1.66, 3.6.1.-
   DITP(4-) + H2O → DIMP C10H12N4O7P + H+ + Diphosphate  (cytosol)
   Genes: ITPA or ITPA

141. 5'-nucleotidase (dIMP)
   DIMP C10H12N4O7P + H2O → Deoxyinosine + Phosphate  (cytosol)
   Genes: NT5C or PHEX

142. Nucleoside-diphosphate kinase (ATP:dIDP), nuclear, EC 2.7.4.6
   ATP + DIDP; 2'-deoxyinosine-5'-diphosphate(3-) ⇌ ADP + DITP(4-)  (nucleus)
   Genes: (NME2 and NME1) or (NME1 and NME2)

143. Nucleoside-diphosphate kinase (ATP:GDP), mitochondrial, EC 2.7.4.6
   ATP + GDP ⇌ ADP + GTP  (mitochondria)
   Genes: NME4 or NME6

144. Nucleoside-diphosphate kinase (ATP:GDP), nuclear, EC 2.7.4.6
   ATP + GDP ⇌ ADP + GTP  (nucleus)
   Genes: (NME2 and NME1) or (NME1 and NME2)

145. Nucleoside-diphosphate kinase (ATP:UDP), nuclear, EC 2.7.4.6
   ATP + UDP ⇌ ADP + UTP  (nucleus)
   Genes: (NME2 and NME1) or (NME1 and NME2)

146. UMP kinase (UTP),nuclear
   UMP + UTP ⇌ 2 UDP  (nucleus)
   Genes: CMPK1

147. Nucleoside-diphosphate kinase (ATP:dUDP), nuclear, EC 2.7.4.6
   ATP + DUDP ⇌ ADP + DUTP  (nucleus)
   Genes: (NME2 and NME1) or (NME1 and NME2)

148. DUTP diphosphatase, nuclear, EC 3.6.1.-, 3.6.1.23, 3.6.1.9
   DUTP + H2O → DUMP + H+ + Diphosphate  (nucleus)
   Genes: DUT

149. Nucleoside-triphosphatase (GTP), EC 3.6.1.5, 3.6.5.5, 3.6.1.15, 3.6.5.3, 3.6.5.1, 3.6.5.2, 3.6.5.6, 3.6.5.4
   GTP + H2O → GDP + H+ + Phosphate  (extracellular space)
   Genes: CANT1 or ENTPD1 or ENTPD8 or ENTPD3

150. Guanosine 3',5'-cyclic phosphate 5'-nucleotidohydrolase, nucleus, EC 3.1.4.35, 3.1.4.17
   3',5'-Cyclic GMP + H2O → GMP + H+  (nucleus)
   Genes: PDE9A

151. Xanthine oxidase (hypoxanthine), EC 1.17.3.2
   H2O + Hypoxanthine + O2 → Hydrogen peroxide + Xanthine  (cytosol)
   Genes: XDH

152. Adenylate kinase, EC 2.7.4.3
   AMP + ATP ⇌ 2 ADP  (cytosol)
   Genes: AK7 or AK1 or AK5 or AK5 or AK2

153. Deoxyadenosine kinase, EC 2.7.1.74, 2.7.1.145, 2.7.1.76
   ATP + Deoxyadenosine → ADP + DAMP + H+  (cytosol)

154. 5'-nucleotidase (dAMP), EC 3.1.3.5, 3.1.3.89
   DAMP + H2O → Deoxyadenosine + Phosphate  (cytosol)
   Genes: NT5C2 or NT5C or NT5C1B or NT5C1B or NT5C1A or NT5C3A or NT5E

155. Deoxyadenosine deaminase, EC 3.5.4.4
   Deoxyadenosine + H2O + H+ → Deoxyinosine + Ammonium  (cytosol)
   Genes: ADA

156. DUTP diphosphatase, EC 3.6.1.-, 3.6.1.23, 3.6.1.9
   DUTP + H2O → DUMP + H+ + Diphosphate  (mitochondria)
   Genes: DUT or ITPA

157. 5'-nucleotidase (dUMP),mitochondrial, EC 3.1.3.5, 3.1.3.89
   DUMP + H2O → Deoxyuridine + Phosphate  (mitochondria)
   Genes: NT5M

158. Deoxyuridine kinase (ATP:Deoxyuridine), mitochondrial, EC 2.7.1.145, 2.7.1.21
   ATP + Deoxyuridine → ADP + DUMP + H+  (mitochondria)
   Genes: TK2

159. Uridylate kinase (dUMP), mitochondrial, EC 2.7.4.13, 2.7.4.4, 2.7.4.9
   ATP + DUMP ⇌ ADP + DUDP  (mitochondria)
   Genes: DTYMK

160. ATP:dUDP phosphotransferase, mitochondria, EC 2.7.4.6
   ATP + DUDP ⇌ ADP + DUTP  (mitochondria)
   Genes: NME4 or NME6

161. 5'-nucleotidase (dTMP), mitochondrial, EC 3.1.3.35, 3.1.3.89, 3.1.3.5
   DTMP + H2O → Phosphate + Thymidine  (mitochondria)
   Genes: NT5M

162. Thymidine kinase (ATP:thymidine), EC 2.7.1.145, 2.7.1.21
   ATP + Thymidine → ADP + DTMP + H+  (mitochondria)
   Genes: TK2

163. 5'-nucleotidase (dGMP), EC 3.1.3.5, 3.1.3.89
   DGMP + H2O → Deoxyguanosine + Phosphate  (cytosol)
   Genes: NT5C2 or NT5C or NT5C1B or NT5C1B or NT5C1A or NT5C3A or NT5E

164. Deoxyguanosine kinase, EC 2.7.1.74, 2.7.1.145, 2.7.1.113
   ATP + Deoxyguanosine → ADP + DGMP + H+  (cytosol)
   Genes: DGUOK

Genes: AK5, AK3, NUDT5, AMPD2, AMPD1, AMPD3, AICDA, CMPK1, CMPK2, DCK, TK1, TK2, DUT, ITPA, ENTPD4, DTYMK, CANT1, ENTPD1, ENTPD8, ENTPD3, NME4, NME6, NME2, NME1, NT5C, PHEX, NT5M, NT5E, PDE3A, PDE4B, PDE8A, PDE1B, PDE7A, PDE4C, PDE1C, PDE4D, PDE1A, PDE3B, PDE10A, PDE4A, PDE2A, PDE7B, PDE11A, PDE8B, PDE6C, PDE9A, PDE5A, PDE6A, PDE6B, PDE6H, PDE6D, PDE6G, PAPSS2, PAPSS1, XDH, RRM2B, RRM1, RRM2, BPNT1, CTPS1, CTPS2, PNP, UPP2, GUK1, IMPDH1, IMPDH2, NME3, NME7, AK2, AK1, AK7, AK4, 100507855_AT1, NT5C2, NT5C1B, NT5C1A, NT5C3A, ADK, TYMS, ADCY6, ADCY10, ADCY3, ADCY8, ADCY2, ADCY7, ADCY1, ADCY4, ADCY9, ADCY5, ADSL, ENTPD2, ENTPD6, ENTPD5, UCK2, UCK1, ADA, DGUOK, GMPS, GUCY1A2, GUCY1B1, NPR2, GUCY1A1, GUCY1B2, GUCY2F, GUCY2C, NPR1, GUCY2D, DCTPP1, TXNRD1, UCKL1, ADSS2, ADSS1

Subsystem: Nucleotide interconversion